oxadiazon
Gallus gallus, Comparative Toxicogenomics Database, MeSH C012466

Interactions in context:
- oxadiazon binds to and results in increased activity of AR protein (PMID 33049310)
- oxadiazon binds to and results in increased activity of ESR1 protein (PMID 33049310)
